Organism: Homo sapiens

Regulation collected from pathway and interaction resources:
SP1 (Transcription factor Sp1) induces transcription of [this gene product] [ExTRI, NTNU.Curated; PMID 16529657]
5957 acts on [this gene product] [Guide2Pharma; PMID 12213051]

Intercellular roles and location: cell surface, extracellular, intracellular, ion channel, plasma membrane, receptor, transmembrane, transporter

Target: P2RX1
Identifier: P51575
Protein name: P2X purinoceptor 1